(5-L-Glutamyl)-L-amino acid (cpd12381) in ModelSEED biochemistry

formula C7H10N2O5R, charge -1, mass 202.0; SMILES *[C@H](NC(=O)CC[C@H]([NH3+])C(=O)[O-])C(=O)[O-]

Synonyms: 5-L-glutamyl amino acid (1-); L-gamma-Glutamyl-L-amino acid; an alpha-(gamma-L-glutamyl)-L-amino acid

KEGG C03740; ChEBI 71304

Formed in:
- GSH + L-Amino acid <=> Cys-Gly + (5-L-Glutamyl)-L-amino acid (rxn05952, EC 2.3.2.2)
Consumed in:
- (5-L-Glutamyl)-L-amino acid <=> 5-Oxoproline + L-Amino acid (rxn06472, EC 2.3.2.4)